INSIG/SCAP/SREBF

Organism: Homo sapiens

Reactions it takes part in:
INSIG/SCAP/SREBF => SCAP/SREBF + Insulin-induced gene 1 protein

Subunits:
Sterol regulatory element-binding protein 1 (SREBF1, UniProt P36956). Transcriptional activator required for lipid homeostasis. Regulates transcription of the LDL receptor gene as well as the fatty acid and to a lesser degree the cholesterol synthesis pathway (By similarity). Binds to the sterol regulatory element 1 (SRE-1) (5'-ATCACCCCAC-3'). Has dual sequence specificity binding to both an E-box motif (5'-ATCACGTGA-3') and to SRE-1 (5'-ATCACCCCAC-3').
Sterol regulatory element-binding protein cleavage-activating protein (SCAP, UniProt Q12770). Escort protein required for cholesterol as well as lipid homeostasis. Regulates export of the SCAP/SREBF complex from the ER upon low cholesterol. Formation of a ternary complex with INSIG at high sterol concentrations leads to masking of an ER-export signal in SCAP and retention of the complex in the ER. Low sterol concentrations trigger release of INSIG, a conformational change in the SSC domain of SCAP, unmasking of the ER export signal, recruitment into COPII-coated vesicles, transport to the Golgi complex, proteolytic cleavage of SREBF in the Golgi, release of the transcription factor fragment of SREBF from the membrane, its import into the nucleus and up-regulation of LDLR, INSIG1 and the mevalonate pathway
Insulin-induced gene 1 protein (INSIG1, UniProt O15503). Mediates feedback control of cholesterol synthesis by controlling SCAP and HMGCR. Functions by blocking the processing of sterol regulatory element-binding proteins (SREBPs). Capable of retaining the SCAP-SREBF2 complex in the ER thus preventing it from escorting SREBPs to the Golgi. Initiates the sterol-mediated ubiquitin-mediated endoplasmic reticulum-associated degradation (ERAD) of HMGCR via recruitment of the reductase to the ubiquitin ligase, AMFR/gp78. May play a role in growth and differentiation of tissues involved in metabolic control. May play a regulatory role during G0/G1 transition of cell growth.